Structural, Electrical and Optical Properties of Pyrrolo[1,2-i][1,7] Phenanthroline-Based Organic Semiconductors
Structural, Electrical and Optical Properties of Pyrrolo[1,2-i][1,7] Phenanthroline-Based Organic Semiconductors. Corneliu Doroftei, et al. Materials (Basel). 2022 Mar;15(5):1684. PMC8911188, SF1

Synthesis pathway of the investigated compounds (LL1, LL2 and LL3).
